STIP1 (stress-induced-phosphoprotein 1)
Signalling relations curated in SPIKE. Organism: Homo sapiens.

- Interacts with: NEDD4L [PMID 15778465]; TRAF6 (Y2H) [PMID 17145710]; CAMK2D [PMID 18486612]; EPB41 (Y2H) [PMID 17145710]; WRAP73 (Y2H) [PMID 17145710, 17353931]; IKBKE (Y2H) [PMID 17145710]; NME2 (Y2H) [PMID 17145710, 17353931]; PRNP (IP) [PMID 16713569]